Source: MiMeDB, the Microbial Metabolites Database

## Reactions (main precursor => main product)
L-Cysteine => L-Cystine; enzyme: Thiol:disulfide interchange protein DsbD; found in 53 microbes, among them Yersinia enterocolitica, Actinobacillus pleuropneumoniae, Yersinia pestis, Haemophilus influenzae, Klebsiella pneumoniae, Cronobacter sakazakii, Citrobacter koseri, Escherichia coli, Shigella flexneri, Pseudoalteromonas atlantica, Sodalis glossinidius, Shigella boydii, Shigella dysenteriae, Shigella sonnei, psychrerythraea, Pseudomonas fluorescens, Salmonella enterica, Campylobacter jejuni, Idiomarina loihiensis, pseudotuberculosis, Pectobacterium atrosepticum, Vibrio vulnificus, Photorhabdus luminescens, Haemophilus ducreyi, Vibrio parahaemolyticus, Ralstonia solanacearum, Pasteurella multocida, Pseudomonas aeruginosa, Neisseria meningitidis, Vibrio cholerae, Tatumella citrea; source RHEA

Reaction type: Transfer of electrons from cytoplasmic thioredoxin to the periplasm